tellimagrandin I
Homo sapiens, Comparative Toxicogenomics Database, MeSH C087926

Tellimagrandin I results in decreased expression of mRNA:
- GATA1, HMBS, NFE2 (PMID 14757314)

Tellimagrandin I results in decreased activity of protein:
- ACHE (PMID 14757314)

Tellimagrandin I results in increased expression of mRNA:
- GATA2 (PMID 14757314)

Tellimagrandin I results in decreased expression of protein:
- GYPA (PMID 14757314)

Interactions in context:
- tellimagrandin I inhibits the reaction [Butyric Acid results in increased expression of GATA1 mRNA] (PMID 14757314)
- tellimagrandin I promotes the reaction [Butyric Acid results in increased expression of GATA2 mRNA] (PMID 14757314)
- tellimagrandin I promotes the reaction [Tetradecanoylphorbol Acetate results in increased expression of GATA2 mRNA] (PMID 14757314)
- tellimagrandin I inhibits the reaction [Butyric Acid results in increased expression of GYPA protein] (PMID 14757314)
- tellimagrandin I inhibits the reaction [Butyric Acid results in increased expression of HMBS mRNA] (PMID 14757314)
- tellimagrandin I inhibits the reaction [Tetradecanoylphorbol Acetate results in increased expression of ITGB3 protein] (PMID 14757314)
- tellimagrandin I inhibits the reaction [Butyric Acid results in increased expression of NFE2 mRNA] (PMID 14757314)
